Cmtm3: innate immunity interactions
Curated in InnateDB. Organism: Mus musculus.

- Blnk interacts with Cmtm3 (physical association). coimmunoprecipitation, mature B cell, PMID 15087455
- Btk physically interacts with Cmtm3 (physical interaction). coimmunoprecipitation, mature B cell, PMID 15087455
- Mapk1 physically interacts with Cmtm3 (physical interaction). coimmunoprecipitation, mature B cell, PMID 15087455